Organism: Homo sapiens

Regulation collected from pathway and interaction resources:
DNMT3B (DNA (cytosine-5)-methyltransferase 3B) represses transcription of [this gene product] [TransmiR; PMID 25703328]
EZH2 (Histone-lysine N-methyltransferase EZH2) regulates transcription of [this gene product] [TransmiR; PMID 25703328]
NF1 (Neurofibromin) induces transcription of [this gene product] [TransmiR; PMID 25703328]
SUZ12 (Polycomb protein SUZ12) regulates transcription of [this gene product] [TransmiR; PMID 25703328]
TGFB1 (Transforming growth factor beta-1 proprotein) induces transcription of [this gene product] [TransmiR; PMID 19543271]

Target: hsa-miR-217-5p
Identifier: MIMAT0000274